Pathway figure: Proposed bimodal signalling pathways activated by opioid and leading to inhibition and enhancement of P2X3 receptor-mediated current in DRG neurones
Paper: Molecular mechanism for opioid dichotomy: bidirectional effect of μ-opioid receptors on P2X3 receptor currents in rat sensory neurones. Igor Chizhmakov, et al. Purinergic Signal. 2015 Jun;11(2):171-181. PMC4425719, Fig. 7

Caption: Proposed bimodal signalling pathways activated by opioid and leading to inhibition and enhancement of P2X3 receptor-mediated current in DRG neurones. Activated MORs may acquire two distinct states associated either with G proteins. Two distinct PIP2 pools linked with P2X3 receptor (upper panel) or separated from it (lower panel), are both hydrolyzed by PLC (that can be inhibited by U73122), which is activated either by Gi/o (sensitive to PTX) or by (yet unidentified) PTX-insensitive G proteins. Hydrolysis of the PIP2 pool associated with P2X3 receptor results in the inhibition of the latter. Hydrolysis of PIP2 pool separated from P2X3 receptor results in the generation of second messenger DAG, which activates PKC (that can be inhibited by staurosporine); activated PKC in turn may stimulate P2X3 receptors. Thus, P2X3 receptor is subjected to the two opposite regulatory influences: inhibition via Gi/o/PLC/PIP2pathway and stimulation through Gq/PLC/PIP2/DAG/PKC pathway
